MNXR170608: reaction in the MetaNetX namespace

Reaction: GDP (MNXM1103285) + H(+) (MNXM1) + a mannosylinositol-1-phospho-N-acyl-sphingoid base (MNXM727372) = GDP-alpha-D-mannose (MNXM1104188) + an inositol-1-phosphoceramide (MNXM729777)
Mass and charge balanced.

The same reaction in each source database:
- Rhea 55952: an inositol-1-phosphoceramide + GDP-alpha-D-mannose = a mannosylinositol-1-phospho-N-acyl-sphingoid base + GDP + H(+)
